Relations of Homo sapiens NKX6-3 in Comparative Toxicogenomics Database, through Pathway Commons

NKX6-3 is affected by S-(1,2-dichlorovinyl)-L-cysteine [PMID 35811015]; benzo[a]pyrene [PMID 27901495]; lipopolysaccharide [PMID 35811015]; paracetamol [PMID 26690555].